Amino acid metabolism: Valine, Leucine and Isoleucine biosynthesis in Streptomyces albus J1074
Subsystem of Salb-GEM, a genome-scale metabolic model of Streptomyces albus J1074. It holds 1 reaction and 1 gene.
The model file names no subsystems; reactions are grouped by the subsystem or pathway that their identifiers have in BiGG, VMH, KEGG or MetaCyc, so a group may be only a fragment of its pathway.

- 2-Oxobutanoate + CO2 + H+ + Nicotinamide adenine dinucleotide - reduced ⇌ Nicotinamide adenine dinucleotide + D-erythro-3-Methylmalate in the cytoplasm. (2R,3S)-3-methylmalate:NAD+ oxidoreductase (EC 1.1.1.85), encoded by XNR_1305. Included by getModelFromHomology